EC 1.8.1.7: glutathione-disulfide reductase (BRENDA) (part 8 of 17)
Reaction: 2 glutathione +

Ki:
- 0.00015 mM for 5-hydroxy-1,4-naphthoquinone (pH 7.0, 0.1 M potassium phosphate, 1 mM EDTA, 25°C); Plasmodium falciparum [Grellier 2010]
- 0.00033 mM for Hg2+; Rattus norvegicus [Schirmer 1989]
- 0.00035 mM for Cu+ (pH 7.8, 37°C); Saccharomyces cerevisiae [Murakami 2014]
- 0.0004 mM for 5-(4-chlorophenyl)-8-fluoro-2-methyl-5a,9a-dihydropyrido[3,4-b]quinoxaline-1,3(2H,5H)-dione (pH 6.9, 25°C); Homo sapiens [Sarma 2003]
- 0.0005 mM for 2,4,6-trinitrobenzene-sulfonate (below, at 50% inhibition value, leading to oxidase activity); Bos taurus [Schirmer 1989]
- 0.0005 mM for 2-methyl-5-(1-naphthyl)-5a,9a-dihydropyrido[3,4-b]quinoxaline-1,3(2H,5H)-dione (pH 6.9, 25°C); Homo sapiens [Sarma 2003]
- 0.0006 mM for 5,8-Dihydroxy-1,4-naphthoquinone (pH 7.0, 0.1 M potassium phosphate, 1 mM EDTA, 25°C); Plasmodium falciparum [Grellier 2010]
- 0.0006 mM for 5-(4-chlorophenyl)-5a,9a-dihydropyrido[3,4-b]quinoxaline-1,3(2H,5H)-dione (pH 6.9, 25°C); Homo sapiens [Sarma 2003]
- 0.0008 mM for ketotifen (in 40 mM Tris-HCl buffer, pH 8.0, at 25°C); Homo sapiens [Karaman 2012]
- 0.0008 mM for Zn2+ (at 50% inhibition value); Homo sapiens [Schirmer 1989]
- 0.001 mM for Cd2+ (at 50% inhibition value); Homo sapiens [Schirmer 1989]
- 0.001 mM for Cu2+ (at 50% inhibition value); Saccharomyces cerevisiae [Schirmer 1989]
- 0.001 mM for Cu2+ (pH 7.8, 37°C); Saccharomyces cerevisiae [Murakami 2014]
- 0.001 mM for Nitrofurantoin (at 50% inhibition value, enzyme partially purified from platelets); Homo sapiens [Schirmer 1989]
- 0.001 mM for Nitrofurantoin (platelets); Homo sapiens [Moroff 1978]
- 0.0013 mM for 1,4-Naphthoquinone (pH 7.0, 0.1 M potassium phosphate, 1 mM EDTA, 25°C); Homo sapiens [Grellier 2010]
- 0.0014 mM for 8-azido-5-(4-chlorophenyl)-2-methyl-5a,9a-dihydropyrido[3,4-b]quinoxaline-1,3(2H,5H)-dione (pH 6.9, 25°C); Homo sapiens [Sarma 2003]
- 0.0019 mM for 5-(pentafluorophenyl)-5a,9a-dihydropyrido[3,4-b]quinoxaline-1,3(2H,5H)-dione (pH 6.9, 25°C); Plasmodium falciparum [Sarma 2003]
- 0.002 mM for 2,5-bis(aziridin-1-yl)cyclohexa-2,5-diene-1,4-dione (pH 7.0, 0.1 M potassium phosphate, 1 mM EDTA, 25°C); Plasmodium falciparum [Grellier 2010]
- 0.0025 mM for 1,4-Naphthoquinone (pH 7.0, 0.1 M potassium phosphate, 1 mM EDTA, 25°C); Plasmodium falciparum [Grellier 2010]
- 0.0025 mM for 2,5-bis(aziridin-1-yl)-3-(hydroxymethyl)-6-methylcyclohexa-2,5-diene-1,4-dione (pH 7.0, 0.1 M potassium phosphate, 1 mM EDTA, 25°C); Plasmodium falciparum [Grellier 2010]
- 0.0025 mM for 2-methyl-5-pyridin-4-yl-5a,9a-dihydropyrido[3,4-b]quinoxaline-1,3(2H,5H)-dione (pH 6.9, 25°C); Homo sapiens [Sarma 2003]
- 0.0025 mM for 5-(1-anthryl)-2-methyl-5a,9a-dihydropyrido[3,4-b]quinoxaline-1,3(2H,5H)-dione (pH 6.9, 25°C); Homo sapiens [Sarma 2003]
- 0.0025 mM for 5-(pentafluorophenyl)-5a,9a-dihydropyrido[3,4-b]quinoxaline-1,3(2H,5H)-dione (pH 6.9, 25°C); Homo sapiens [Sarma 2003]
- 0.0025 mM for 9,10-phenanthrene quinone (pH 7.0, 0.1 M potassium phosphate, 1 mM EDTA, 25°C); Plasmodium falciparum [Grellier 2010]
- 0.0028 mM for 2,6-dimethyl-1,4-benzoquinone (pH 7.0, 0.1 M potassium phosphate, 1 mM EDTA, 25°C); Plasmodium falciparum [Grellier 2010]
- 0.00292 mM for hypericin (pH 7.5, 37°C); Saccharomyces cerevisiae [Dalmizrak 2018]
- 0.0032 mM for 11-(3-methyl-1,4-dioxo-1,4-dihydronaphthalen-2-yl)undecanoic acid (pH 7.0, 0.1 M potassium phosphate, 1 mM EDTA, 25°C); Homo sapiens [Grellier 2010]
- 0.004 mM for FMN; Homo sapiens [Moroff 1978]
- 0.005 mM for Zn2+ (at 50% inhibition value); Homo sapiens [Schirmer 1989]
- 0.0054 mM for 5-(4-chlorophenyl)-5a,9a-dihydropyrido[3,4-b]quinoxaline-1,3(2H,5H)-dione (pH 6.9, 25°C); Plasmodium falciparum [Sarma 2003]
- 0.0059 mM for 5-(4-chlorophenyl)-8-fluoro-2-methyl-5a,9a-dihydropyrido[3,4-b]quinoxaline-1,3(2H,5H)-dione (pH 6.9, 25°C); Plasmodium falciparum [Sarma 2003]
- 0.0061 mM for 5-(3alpha,12alpha-dihydroxy-5-beta-cholanamido)-1,3,4-thiadiazole-2-sulfonamide; Homo sapiens [Bulbul 2008]
- 0.0061 mM for meloxicam (in 40 mM Tris-HCl buffer, pH 8.0, at 25°C); Homo sapiens [Karaman 2012]
- 0.0062 mM for 8-azido-5-(4-chlorophenyl)-2-methyl-5a,9a-dihydropyrido[3,4-b]quinoxaline-1,3(2H,5H)-dione (pH 6.9, 25°C); Plasmodium falciparum [Sarma 2003]
- 0.0065 mM for Zn2+ (at 50% inhibition value); Rattus norvegicus [Schirmer 1989]
- 0.0066 mM for ethyl [5-(3,5-dichlorophenyl)-1,3-dioxo-3,5,5a,9a-tetrahydropyrido[3,4-b]quinoxalin-2(1H)-yl]acetate (pH 6.9, 25°C); Homo sapiens [Sarma 2003]
- 0.0072 mM for [5-(3,5-dichlorophenyl)-1,3-dioxo-3,5,5a,9a-tetrahydropyrido[3,4-b]quinoxalin-2(1H)-yl]acetic acid (pH 6.9, 25°C); Homo sapiens [Sarma 2003]
- 0.0072 mM for NADP+ (with NADH at pH 6.8); Homo sapiens [Nakashima 1976]
- 0.009 mM for trimethyl-aziridinyl-1,4-benzoquinone (pH 7.0, 0.1 M potassium phosphate, 1 mM EDTA, 25°C); Homo sapiens [Grellier 2010]
- 0.0091 mM for Melarsen oxide (at 50% inhibition value); Litomosoides carinii [Schirmer 1989]
- 0.0093 mM for ethyl [5-(3-chlorophenyl)-1,3-dioxo-3,5,5a,9a-tetrahydropyrido[3,4-b]quinoxalin-2(1H)-yl]acetate (pH 6.9, 25°C); Homo sapiens [Sarma 2003]
- 0.01 mM for p-hydroxymercuribenzoate; Escherichia coli [Schirmer 1989]
- 0.01 mM for trimethyl-aziridinyl-1,4-benzoquinone (pH 7.0, 0.1 M potassium phosphate, 1 mM EDTA, 25°C); Plasmodium falciparum [Grellier 2010]
- 0.0108 mM for N-(2-cyanoethyl)-9-(3-methyl-1,4-dioxo-1,4-dihydronaphthalen-2-yl)nonanamide (pH 7.0, 0.1 M potassium phosphate, 1 mM EDTA, 25°C); Plasmodium falciparum [Grellier 2010]
- 0.011 mM for 2-methyl-5-(1-naphthyl)-5a,9a-dihydropyrido[3,4-b]quinoxaline-1,3(2H,5H)-dione (pH 6.9, 25°C); Plasmodium falciparum [Sarma 2003]
- 0.0117 mM for (2R(S),7R(S))-7-hydroxybicyclo[2.2.1]heptan-2-yl nitrate; Homo sapiens [Sentuerk 2009]
- 0.012 mM for 2,5-bis(aziridin-1-yl)-3-(hydroxymethyl)-6-methylcyclohexa-2,5-diene-1,4-dione (pH 7.0, 0.1 M potassium phosphate, 1 mM EDTA, 25°C); Homo sapiens [Grellier 2010]
- 0.012 mM for 9,10-phenanthrene quinone (pH 7.0, 0.1 M potassium phosphate, 1 mM EDTA, 25°C); Homo sapiens [Grellier 2010]
- 0.013 mM for ethyl [5-(3,5-dichlorophenyl)-1,3-dioxo-3,5,5a,9a-tetrahydropyrido[3,4-b]quinoxalin-2(1H)-yl]acetate (pH 6.9, 25°C); Plasmodium falciparum [Sarma 2003]
- 0.0131 mM for (2S(R),7R(S))-7-hydroxybicyclo[2.2.1] heptan-2-yl nitrate; Homo sapiens [Sentuerk 2009]
- 0.014 mM for [5-(3,5-dichlorophenyl)-1,3-dioxo-3,5,5a,9a-tetrahydropyrido[3,4-b]quinoxalin-2(1H)-yl]acetic acid (pH 6.9, 25°C); Plasmodium falciparum [Sarma 2003]
- 0.01464 mM for L-gamma-glutamyl-2-methyl-L-cysteinyl-glycine disulfide (in 100mM in potassium phosphate, pH 7.5, temperature not specified in the publication); Saccharomyces cerevisiae [Kedrowski 2014]
- 0.015 mM for 2-methyl-5-pyridin-4-yl-5a,9a-dihydropyrido[3,4-b]quinoxaline-1,3(2H,5H)-dione (pH 6.9, 25°C); Plasmodium falciparum [Sarma 2003]
- 0.016 mM for 3-[5-[8-(3-methyl-1,4-dioxo-1,4-dihydronaphthalen-2-yl)octyl]-1H-tetrazol-1-yl]propanenitrile (pH 7.0, 0.1 M potassium phosphate, 1 mM EDTA, 25°C); Homo sapiens [Grellier 2010]
- 0.0162 mM for trimethyl-1,4-benzoquinone (pH 7.0, 0.1 M potassium phosphate, 1 mM EDTA, 25°C); Plasmodium falciparum [Grellier 2010]
- 0.0165 mM for morphine (in 100 mM Tris-HCl buffer, pH 8.0, at 25°C); Homo sapiens [Senturk 2009]
- 0.0174 mM for (1R(S),2R(S),3S(R),4S(R))-2,3-dihydroxycyclo-hexane-1,4-diyl dinitrate; Homo sapiens [Sentuerk 2009]
- 0.0179 mM for (1S(R),3S(R),4S(R),6S(R))-4,6-dihydroxycyclo-hexane-1,3-diyl dinitrate; Homo sapiens [Sentuerk 2009]
- 0.018 mM for NADP+ (with NADH at pH 6.05); Homo sapiens [Nakashima 1976]
- 0.0184 mM for (1R(S),2R(S),4R(S),5R(S))-2,5-dihydroxycyclo-hexane-1,4-diyl dinitrate; Homo sapiens [Sentuerk 2009]
- 0.0188 mM for (9R(S))-hydroxy-1,2,3,4-tetrahydro-1,4-methano-naphthalen-2R(S)-yl nitrate; Homo sapiens [Sentuerk 2009]
- 0.02 mM for Nitrofurantoin (at 50% inhibition value); Rattus norvegicus [Schirmer 1989]
- 0.02 mM for riboflavin; Homo sapiens [Moroff 1978]
- 0.0215 mM for (1S(R),2S(R),5R(S),6R(S))-5-bromo-9-oxabicyclo[4.2.1] nonan-2-yl nitrate; Homo sapiens [Sentuerk 2009]
- 0.0219 mM for trans-(1S(R),2S(R))-2-hydroxycyclooctyl nitrate; Homo sapiens [Sentuerk 2009]
- 0.022 mM for 1-chloro-2,4-dinitrobenzene (at 50% inhibition value); Homo sapiens [Schirmer 1989]
- 0.022 mM for NADPH-X (derivative, pH 6.8, with NADPH); Homo sapiens [Nakashima 1976]
- 0.0227 mM for N-(2-cyanoethyl)-9-(3-methyl-1,4-dioxo-1,4-dihydronaphthalen-2-yl)nonanamide (pH 7.0, 0.1 M potassium phosphate, 1 mM EDTA, 25°C); Homo sapiens [Grellier 2010]
- 0.025 mM for Nitrofurantoin (at 50% inhibition value, enzyme from erythrocytes); Homo sapiens [Schirmer 1989]
- 0.0256 mM for trans-(R(S))-2-hydroxy-1-phenylethyl nitrate; Homo sapiens [Sentuerk 2009]
- 0.028 mM for 2-methyl-1,4-naphthoquinone (pH 7.0, 0.1 M potassium phosphate, 1 mM EDTA, 25°C); Homo sapiens [Grellier 2010]
- 0.028 mM for NADP+ (10 mM sodium phosphate); Homo sapiens [Moroff 1978]
- 0.03 mM for 2,5-bis(aziridin-1-yl)-3,6-dimethylcyclohexa-2,5-diene-1,4-dione (pH 7.0, 0.1 M potassium phosphate, 1 mM EDTA, 25°C); Plasmodium falciparum [Grellier 2010]
- 0.03 mM for nifurtimox (at 50% inhibition value); Rattus norvegicus [Schirmer 1989]
- 0.03 mM for S-(2,4-dinitrophenyl)-glutathione (at 50% inhibition value); Homo sapiens [Schirmer 1989]
- 0.035 mM for 1,8-dihydroxy-9,10-anthraquinone (pH 7.0, 0.1 M potassium phosphate, 1 mM EDTA, 25°C); Homo sapiens [Grellier 2010]
- 0.0351 mM for trans-(1S(R),6S(R))-6-hydroxycyclohex-3-enyl nitrate; Homo sapiens [Sentuerk 2009]
- 0.039 mM for 2-methyl-1,4-naphthoquinone (pH 7.0, 0.1 M potassium phosphate, 1 mM EDTA, 25°C); Plasmodium falciparum [Grellier 2010]
- 0.04 mM for nifurtimox (at 50% inhibition value); Homo sapiens [Schirmer 1989]
- 0.043 mM for NADP+ (pH 7.4, 37°C, NADPH as variable substrate at fixed GSSG concentration); Bos taurus [Ulusu 2007]
- 0.0437 mM for trans-(1S(R),2S(R))-2-hydroxycyclohexyl nitrate; Homo sapiens [Sentuerk 2009]
- 0.0443 mM for trans-(1S(R),8S(R),Z)-8-hydroxycyclooct-4-enyl nitrate; Homo sapiens [Sentuerk 2009]
- 0.05 mM for FAD; Homo sapiens [Moroff 1978]
- 0.052 mM for NADP+ (competitive product inhibition regarding NADPH, at 30°C and pH 7.5); Phaeodactylum tricornutum [Arias 2010]
- 0.055 mM for NADP+ (with NADPH at pH 6.8); Homo sapiens [Nakashima 1976]
- 0.057 mM for 11-(3-methyl-1,4-dioxo-1,4-dihydronaphthalen-2-yl)undecanoic acid (pH 7.0, 0.1 M potassium phosphate, 1 mM EDTA, 25°C); Plasmodium falciparum [Grellier 2010]
- 0.06 mM for Imipenem (at 25°C, pH 8.0); Homo sapiens [Senturk 2008]
- 0.06 mM for NADP+ (0.1 M sodium phosphate); Homo sapiens [Moroff 1978]
- 0.07 mM for NADP+; Homo sapiens [Worthington 1976]
- 0.0723 mM for 5-(3alpha-hydroxy-5-beta-cholanamido)-1,3,4-thiadiazole-2-sulfonamide; Homo sapiens [Bulbul 2008]
- 0.0725 mM for etomidate (in 100 mM Tris-HCl buffer, pH 8.0, at 25°C); Homo sapiens [Senturk 2009]
- 0.085 mM for sulfanylacetamide (at 25°C, pH 8.0); Homo sapiens [Senturk 2008]
- 0.09 mM for 1,8-dihydroxy-9,10-anthraquinone (pH 7.0, 0.1 M potassium phosphate, 1 mM EDTA, 25°C); Plasmodium falciparum [Grellier 2010]
- 0.104 mM for Cd2+ (pH 8.0, 25°C); Oncorhynchus mykiss [Tekman 2008]
- 0.1116 mM for dantrolene (at 25°C, pH 8.0); Homo sapiens [Sentuerk 2008]
- 0.113 mM for Cd2+ (with NADPH as the varied substrate, pH 7.4, 37°C); Bos taurus [Tandogan 2010b]
- 0.117 mM for Cu2+ (pH 8.0, 25°C); Oncorhynchus mykiss [Tekman 2008]
- 0.13 mM for tenoxicam (in 100 mM Tris-HCl buffer, pH 8.0, at 25°C); Homo sapiens [Senturk 2009]
- 0.15 mM for 1,4-dihydroxy-9,10-anthraquinone (Ki above 0.15 mM, pH 7.0, 0.1 M potassium phosphate, 1 mM EDTA, 25°C); Homo sapiens, Plasmodium falciparum [Grellier 2010]
- 0.16 mM for 3-[5-[8-(3-methyl-1,4-dioxo-1,4-dihydronaphthalen-2-yl)octyl]-1H-tetrazol-1-yl]propanenitrile (pH 7.0, 0.1 M potassium phosphate, 1 mM EDTA, 25°C); Plasmodium falciparum [Grellier 2010]
- 0.16 mM for tetramethyl-1,4-benzoquinone (pH 7.0, 0.1 M potassium phosphate, 1 mM EDTA, 25°C); Plasmodium falciparum [Grellier 2010]
- 0.18 mM for hydroxymethylacylfulvene (at 25°C, pH not specified in the publication); Saccharomyces cerevisiae [Liu 2009]
- 0.2 mM for 1-methyl-4-(2-methyl-1,3-dioxo-2,3,5a,9a-tetrahydropyrido[3,4-b]quinoxalin-5(1H)-yl)pyridinium (pH 6.9, 25°C); Homo sapiens [Sarma 2003]
- 0.2 mM for 5-(1-anthryl)-2-methyl-5a,9a-dihydropyrido[3,4-b]quinoxaline-1,3(2H,5H)-dione (pH 6.9, 25°C); Plasmodium falciparum [Sarma 2003]
- 0.219 mM for NADP+ (pH 7.4, 37°C, GSSG as variable substrate at fixed NADPH concentration (0.1 mM)); Bos taurus [Ulusu 2007]
- 0.221 mM for Cd2+ (with GSSG as the varied substrate, pH 7.4, 37°C); Bos taurus [Tandogan 2010b]
- 0.25 mM for Cd2+; Scombridae [Schirmer 1989]
- 0.25 mM for Melarsen oxide (at 50% inhibition value); Homo sapiens [Schirmer 1989]
- 0.25 mM for tetramethyl-1,4-benzoquinone (pH 7.0, 0.1 M potassium phosphate, 1 mM EDTA, 25°C); Homo sapiens [Grellier 2010]
- 0.275 mM for rifamycin (at 25°C, pH 8.0); Homo sapiens [Senturk 2008]
- 0.3 mM for diethyl [2,5-bis(aziridin-1-yl)-3,6-dioxocyclohexa-1,4-diene-1,4-diyl]biscarbamate (pH 7.0, 0.1 M potassium phosphate, 1 mM EDTA, 25°C); Plasmodium falciparum [Grellier 2010]
- 0.313 mM for Ni2+ (with GSSG as the varied substrate, pH 7.4, 37°C); Bos taurus [Tandogan 2010b]
- 0.32 mM for Zn2+ (with GSSG as the varied substrate, pH 7.4, 37°C); Bos taurus [Tandogan 2010b]
- 0.35 mM for chromate; Rattus norvegicus [Schirmer 1989]
- 0.35 mM for chromate (at 50% inhibition value); Homo sapiens [Schirmer 1989]
- 0.418 mM for propofol (in 100 mM Tris-HCl buffer, pH 8.0, at 25°C); Homo sapiens [Senturk 2009]
- 0.42 mM for lornoxicam (in 100 mM Tris-HCl buffer, pH 8.0, at 25°C); Homo sapiens [Senturk 2009]
- 0.434 mM for phenyramidol (in 40 mM Tris-HCl buffer, pH 8.0, at 25°C); Homo sapiens [Karaman 2012]
- 0.5 mM for 2,5-bis(aziridin-1-yl)-3,6-bis[(2-hydroxyethyl)amino]cyclohexa-2,5-diene-1,4-dione (pH 7.0, 0.1 M potassium phosphate, 1 mM EDTA, 25°C); Plasmodium falciparum [Grellier 2010]
- 0.5 mM for 2,5-bis(ethylamino)-3,6-di(aziridinyl)-1,4-benzoquinone (Ki above 0.5 mM, pH 7.0, 0.1 M potassium phosphate, 1 mM EDTA, 25°C); Homo sapiens, Plasmodium falciparum [Grellier 2010]
- 0.5 mM for 2-Hydroxy-1,4-naphthoquinone (Ki above 0.5 mM, pH 7.0, 0.1 M potassium phosphate, 1 mM EDTA, 25°C); Homo sapiens, Plasmodium falciparum [Grellier 2010]
- 0.5 mM for 2-hydroxy-3-methyl-1,4-naphthoquinone (Ki above 0.5 mM, pH 7.0, 0.1 M potassium phosphate, 1 mM EDTA, 25°C); Plasmodium falciparum [Grellier 2010]
- 0.54 mM for NADH-X (derivative, pH 6.8, with NADH); Homo sapiens [Nakashima 1976]
- 0.745 mM for cefodizime (pH 8.0, 25°C); Homo sapiens [Erat 2005b]
- 0.761 mM for Zn2+ (with NADPH as the varied substrate, pH 7.4, 37°C); Bos taurus [Tandogan 2010b]
- 0.932 mM for Ni2+ (with NADPH as the varied substrate, pH 7.4, 37°C); Bos taurus [Tandogan 2010b]
- 1 mM for NADP+ (non-competitive product inhibition regarding glutathione disulfide, at 30°C and pH 7.5); Phaeodactylum tricornutum [Arias 2010]
- 1.1 mM for Nitrogen mustard (at 50% inhibition value); Homo sapiens [Schirmer 1989]
- 10 mM for glutathione (non-competitive product inhibition regarding NADPH, at 30°C and pH 7.5); Phaeodactylum tricornutum [Arias 2010]
- 10.17 mM for NADP+ (pH 8.0, 25°C); Oncorhynchus mykiss [Tekman 2008]
- 15.11 mM for Vancomycin (at 25°C, pH 8.0); Homo sapiens [Senturk 2008]
- 2.2-9 mM for arsenite (at 50% inhibition value); Homo sapiens [Schirmer 1989]
- 22.14 mM for Ketoprofen (in 100 mM Tris-HCl buffer, pH 8.0, at 25°C); Homo sapiens [Senturk 2009]
- 23.5 mM for cefuroxime (at 25°C, pH 8.0); Homo sapiens [Senturk 2008]
- 23.97 mM for diclofenac sodium (in 100 mM Tris-HCl buffer, pH 8.0, at 25°C); Homo sapiens [Senturk 2009]
- 28.49 mM for ornidazole (at 25°C, pH 8.0); Homo sapiens [Senturk 2008]
- 28.84 mM for gadopentetic acid (in 40 mM Tris-HCl buffer, pH 8.0, at 25°C); Homo sapiens [Karaman 2012]
- 3 mM for arsenite (at 50% inhibition value); Litomosoides carinii [Schirmer 1989]
- 3.59 mM for ceftazidime (at 25°C, pH 8.0); Homo sapiens [Senturk 2008]
- 3.71 mM for ceftriaxone (at 25°C, pH 8.0); Homo sapiens [Senturk 2008]
- 3.85 mM for chloramphenicol (at 25°C, pH 8.0); Homo sapiens [Senturk 2008]
- 5 mM for glutathione (competitive product inhibition regarding glutathione disulfide, at 30°C and pH 7.5); Phaeodactylum tricornutum [Arias 2010]
- 6.51 mM for cefotaxime (pH 8.0, 25°C); Homo sapiens [Erat 2005b]
- 7.985 mM for GSH (pH 7.4, 37°C, GSSG as variable substrate at fixed NADPH concentration (0.1 mM)); Bos taurus [Ulusu 2007]
- 8.506 mM for GSH (pH 7.4, 37°C, NADPH as variable substrate at fixed GSSG concentration); Bos taurus [Ulusu 2007]

IC50:
- 0.00001 mM for 2,5-bis(aziridin-1-yl)-3-(hydroxymethyl)-6-methylcyclohexa-2,5-diene-1,4-dione (pH 7.0, 0.1 M potassium phosphate, 1 mM EDTA, 25°C); Plasmodium falciparum [Grellier 2010]
- 0.000025 mM for bis[1,3,5-triazino[1,2-a]benzimidazole-2-amine,3,4-dihydro-4-(2-imidazole)]copper(II) bromide (pH 7.2, 25°C); Spinacia oleracea [Rodionova 2017]
- 0.000025 mM for tetrakis(2-amino-1,3,5-triazine)copper(II) bromide (pH 7.2, 25°C); Spinacia oleracea [Rodionova 2017]
- 0.000037 mM for bis[1,3,5-triazino[1,2-a]benzimidazole-2-amine,3,4-dihydro-4-(2-thiophene)]copper(II) bromide (pH 7.2, 25°C); Spinacia oleracea [Rodionova 2017]
- 0.00004 mM for 2,5-bis(aziridin-1-yl)-3,6-dimethylcyclohexa-2,5-diene-1,4-dione (pH 7.0, 0.1 M potassium phosphate, 1 mM EDTA, 25°C); Plasmodium falciparum [Grellier 2010]
- 0.00043 mM for 2,5-bis(aziridin-1-yl)cyclohexa-2,5-diene-1,4-dione (pH 7.0, 0.1 M potassium phosphate, 1 mM EDTA, 25°C); Plasmodium falciparum [Grellier 2010]
- 0.0007 mM for new methylene blue (pH 7.5, 37°C); Neospora caninum [Venancio-Brochi 2021]
- 0.0009 mM for toluidine blue O (pH 7.5, 37°C); Neospora caninum [Venancio-Brochi 2021]
- 0.00122 mM for chloro[N(4)-ortho-chlorophenyl-2-acetylpyridinethiosemicarbazonato]gold(III)dichloroaurate(I) (pH 7.0, 37°C); Rattus norvegicus [Parrilha 2014]
- 0.0013 mM for 1,4-Naphthoquinone (25°C); Homo sapiens [Morin 2008]
- 0.0014 mM for 3-[5-[8-(3-methyl-1,4-dioxo-1,4-dihydronaphthalen-2-yl)octyl]-1H-tetrazol-1-yl]propanenitrile (pH 7.0, 0.1 M potassium phosphate, 1 mM EDTA, 25°C); Plasmodium falciparum [Grellier 2010]
- 0.0014 mM for [4-(3-methyl-1,4-dioxo-1,2,3,4-tetrahydronaphthalen-2-yl)phenyl]acetic acid (IC50: 0.0014 mM); Homo sapiens [Bauer 2006]
- 0.0015 mM for N-(2-cyanoethyl)-9-(3-methyl-1,4-dioxo-1,4-dihydronaphthalen-2-yl)nonanamide (pH 7.0, 0.1 M potassium phosphate, 1 mM EDTA, 25°C); Plasmodium falciparum [Grellier 2010]
- 0.0018 mM for diethyl [2,5-bis(aziridin-1-yl)-3,6-dioxocyclohexa-1,4-diene-1,4-diyl]biscarbamate (pH 7.0, 0.1 M potassium phosphate, 1 mM EDTA, 25°C); Plasmodium falciparum [Grellier 2010]
- 0.002 mM for [4-[3-(fluoromethyl)-1,4-dioxo-1,2,3,4-tetrahydronaphthalen-2-yl]phenyl]acetic acid (IC50: 0.002 mM, at pH 6.9 and 25°C in the presence of 1 mM GSSG); Plasmodium falciparum [Bauer 2006]
- 0.0021 mM for methylene blue (pH 7.5, 37°C); Neospora caninum [Venancio-Brochi 2021]
- 0.0022 mM for 1,4-Naphthoquinone (25°C); Plasmodium falciparum [Morin 2008]
- 0.0024 mM for 2,5-bis(aziridin-1-yl)-3,6-bis[(2-hydroxyethyl)amino]cyclohexa-2,5-diene-1,4-dione (pH 7.0, 0.1 M potassium phosphate, 1 mM EDTA, 25°C); Plasmodium falciparum [Grellier 2010]
- 0.0032 mM for 6-[2-(3-methyl)-1,4-naphthoquinolyl]hexanoic acid (IC50: 0.0032 mM, uncompetitive inhibitor); Homo sapiens [Bauer 2006]
- 0.0034 mM for Cu2+ (at 30°C and pH 7.5); Phaeodactylum tricornutum [Arias 2010]
- 0.0035 mM for 11-(3-methyl-1,4-dioxo-1,4-dihydronaphthalen-2-yl)undecanoic acid (pH 7.0, 0.1 M potassium phosphate, 1 mM EDTA, 25°C); Plasmodium falciparum [Grellier 2010]
- 0.0035 mM for [4-[3-(fluoromethyl)-1,4-dioxo-1,2,3,4-tetrahydronaphthalen-2-yl]phenyl]acetic acid (IC50: 0.0035 mM); Homo sapiens [Bauer 2006]
- 0.0041 mM for 6-[2-(3-fluoromethyl)-1,4-naphthoquinolyl]hexanoic acid (IC50: 0.0041 mM, irreversible inhibition); Homo sapiens [Bauer 2006]
- 0.0042 mM for Zn2+ (at 30°C and pH 7.5); Phaeodactylum tricornutum [Arias 2010]
- 0.0045 mM for 5-(3alpha,12alpha-dihydroxy-5-beta-cholanamido)-1,3,4-thiadiazole-2-sulfonamide; Homo sapiens [Bulbul 2008]
- 0.0045 mM for 6-[2-(3-methyl)-1,4-naphthoquinolyl]hexanoic acid (IC50: 0.0045 mM, at pH 6.9 and 25°C in the presence of 1 mM GSSG, uncompetitive inhibitor); Plasmodium falciparum [Bauer 2006]
- 0.0064 mM for 6-[2-(3-fluoromethyl)-1,4-naphthoquinolyl]hexanoic acid (IC50: 0.0064 mM, at pH 6.9 and 25°C in the presence of 1 mM GSSG, irreversible inhibition); Plasmodium falciparum [Bauer 2006]
- 0.00681 mM for (2R(S),7R(S))-7-hydroxybicyclo[2.2.1]heptan-2-yl nitrate; Homo sapiens [Sentuerk 2009]
- 0.007 mM for Zn2+; Cyprinus carpio [Franco 2008]
- 0.00713 mM for (2S(R),7R(S))-7-hydroxybicyclo[2.2.1] heptan-2-yl nitrate; Homo sapiens [Sentuerk 2009]
- 0.00717 mM for (1R(S),2R(S),3S(R),4S(R))-2,3-dihydroxycyclo-hexane-1,4-diyl dinitrate; Homo sapiens [Sentuerk 2009]
- 0.0077 mM for [4-(3-methyl-1,4-dioxo-1,2,3,4-tetrahydronaphthalen-2-yl)phenyl]acetic acid (IC50: 0.0077 mM, at pH 6.9 and 25°C in the presence of 1 mM GSSG); Plasmodium falciparum [Bauer 2006]
- 0.0081 mM for (1S(R),3S(R),4S(R),6S(R))-4,6-dihydroxycyclo-hexane-1,3-diyl dinitrate; Homo sapiens [Sentuerk 2009]
- 0.00871 mM for (1R(S),2R(S),4R(S),5R(S))-2,5-dihydroxycyclo-hexane-1,4-diyl dinitrate; Homo sapiens [Sentuerk 2009]
- 0.009 mM for 5-chloro-N-methylisothiazol-3-one (cellular glutathione reductase); Homo sapiens [Arning 2008]
- 0.009 mM for 6-methylquinoline-5,8-dione (25°C); Homo sapiens [Morin 2008]
- 0.0103 mM for (9R(S))-hydroxy-1,2,3,4-tetrahydro-1,4-methano-naphthalen-2R(S)-yl nitrate; Homo sapiens [Sentuerk 2009]
- 0.011 mM for (1S(R),2S(R),5R(S),6R(S))-5-bromo-9-oxabicyclo[4.2.1] nonan-2-yl nitrate; Homo sapiens [Sentuerk 2009]
- 0.011 mM for 1,9-dimethyl methylene blue (pH 7.5, 37°C); Neospora caninum [Venancio-Brochi 2021]
- 0.011 mM for 6-methylquinoline-5,8-dione (25°C); Plasmodium falciparum [Morin 2008]
- 0.012 mM for ketotifen (in 40 mM Tris-HCl buffer, pH 8.0, at 25°C); Homo sapiens [Karaman 2012]
- 0.0128 mM for morphine (in 100 mM Tris-HCl buffer, pH 8.0, at 25°C); Homo sapiens [Senturk 2009]
- 0.013 mM for 7-methylquinoline-5,8-dione (25°C); Homo sapiens [Morin 2008]
- 0.014 mM for 4,5-dichloro-N-octylisothiazol-3-one (cellular glutathione reductase); Homo sapiens [Arning 2008]
- 0.0142 mM for trans-(1S(R),2S(R))-2-hydroxycyclooctyl nitrate; Homo sapiens [Sentuerk 2009]
- 0.016 mM for trans-(R(S))-2-hydroxy-1-phenylethyl nitrate; Homo sapiens [Sentuerk 2009]
- 0.018 mM for 6,7-dimethylquinoline-5,8-dione (25°C); Homo sapiens [Morin 2008]
- 0.0185 mM for hypericin (pH 7.5, 37°C); Saccharomyces cerevisiae [Dalmizrak 2018]
- 0.021 mM for trans-(1S(R),2S(R))-2-hydroxycyclohexyl nitrate; Homo sapiens [Sentuerk 2009]
- 0.023 mM for trans-(1S(R),6S(R))-6-hydroxycyclohex-3-enyl nitrate; Homo sapiens [Sentuerk 2009]
- 0.025 mM for 6,7-dimethylquinoline-5,8-dione (25°C); Plasmodium falciparum [Morin 2008]
- 0.027 mM for Cd2+ (pH and temperature not specified in the publication); Bos taurus [Tandogan 2010c]
- 0.0275 mM for menadione (IC50: 0.0275 mM); Homo sapiens [Bauer 2006]
- 0.028 mM for 7-methylquinoline-5,8-dione (25°C); Plasmodium falciparum [Morin 2008]
- 0.029 mM for Benzyl isothiocyanate (25°C, 30 min preincubation); Homo sapiens [Hu 2007]
- 0.029 mM for meloxicam (in 40 mM Tris-HCl buffer, pH 8.0, at 25°C); Homo sapiens [Karaman 2012]
- 0.029 mM for trans-(1S(R),8S(R),Z)-8-hydroxycyclooct-4-enyl nitrate; Homo sapiens [Sentuerk 2009]
- 0.03 mM for Imipenem (at 25°C, pH 8.0); Homo sapiens [Senturk 2008]
- 0.034 mM for 2,3-dimethylquinoxaline-5,8-dione (25°C); Homo sapiens [Morin 2008]
- 0.036 mM for Co2+ (at 30°C and pH 7.5); Phaeodactylum tricornutum [Arias 2010]
- 0.036 mM for quinoxaline-5,8-dione (25°C); Homo sapiens [Morin 2008]
- 0.037 mM for quinoxaline-5,8-dione (25°C); Plasmodium falciparum [Morin 2008]
- 0.042 mM for menadione (IC50: 0.042 mM, at pH 6.9 and 25°C in the presence of 1 mM GSSG); Plasmodium falciparum [Bauer 2006]
- 0.045 mM for sulforaphane (25°C, 30 min preincubation); Homo sapiens [Hu 2007]
- 0.0471 mM for 5-(3alpha-hydroxy-5-beta-cholanamido)-1,3,4-thiadiazole-2-sulfonamide; Homo sapiens [Bulbul 2008]
- 0.05 mM for phenethyl isothiocyanate (25°C, 30 min preincubation); Homo sapiens [Hu 2007]
- 0.0523 mM for dantrolene (at 25°C, pH 8.0); Homo sapiens [Sentuerk 2008]
- 0.0523 mM for etomidate (in 100 mM Tris-HCl buffer, pH 8.0, at 25°C); Homo sapiens [Senturk 2009]
- 0.0655 mM for Cd2+ (pH 8.0, 25°C); Oncorhynchus mykiss [Tekman 2008]
- 0.071 mM for carmustine (at 25°C, pH not specified in the publication); Saccharomyces cerevisiae [Liu 2009]
- 0.08 mM for Cd2+ (pH 7.4, 37°C); Bos taurus [Tandogan 2010b]
- 0.082 mM for Cu2+ (pH 8.0, 25°C); Oncorhynchus mykiss [Tekman 2008]
- 0.082 mM for tenoxicam (in 100 mM Tris-HCl buffer, pH 8.0, at 25°C); Homo sapiens [Senturk 2009]
- 0.085 mM for 2,3-dimethylquinoxaline-5,8-dione (25°C); Plasmodium falciparum [Morin 2008]
- 0.09 mM for Furosemide (25°C, pH not specified in the publication); Rattus norvegicus [Adem 2016]
- 0.1 mM for allyl isothiocyanate (25°C, 30 min preincubation); Homo sapiens [Hu 2007]
- 0.122 mM for Pb2+ (pH 8.0, 25°C); Oncorhynchus mykiss [Tekman 2008]
- 0.146 mM for rifamycin (at 25°C, pH 8.0); Homo sapiens [Senturk 2008]
- 0.177 mM for hypolaetin 7-O-[6'''-O-acetyl-beta-D-allopyranosyl-(1->2)]-beta-D-glucopyranoside (in 100 mM sodium phosphate buffer, pH 7.4, at 37°C); Bos taurus [Tandogan 2011]
- 0.216 mM for hydroxymethylacylfulvene (at 25°C, pH not specified in the publication); Saccharomyces cerevisiae [Liu 2009]
- 0.22 mM for digoxin (25°C, pH not specified in the publication); Rattus norvegicus [Adem 2016]
- 0.242 mM for propofol (in 100 mM Tris-HCl buffer, pH 8.0, at 25°C); Homo sapiens [Senturk 2009]
- 0.27 mM for diethyldicarbonate (in 50 mM potassium phosphate buffer pH 7.0, at 37°C); Setaria cervi [Yadav 2013]
- 0.295 mM for 3'-hydroxy-4'-O-methylisoscutellarein 7-O-[6'''-O-acetyl-beta-D-allopyranosyl-(1->2)]-beta-D-glucopyranoside (in 100 mM sodium phosphate buffer, pH 7.4, at 37°C); Bos taurus [Tandogan 2011]
- 0.3 mM for lornoxicam (in 100 mM Tris-HCl buffer, pH 8.0, at 25°C); Homo sapiens [Senturk 2009]
- 0.372 mM for isoscutellarein 7-O-[6'''-O-acetyl-beta-D-allopyranosyl-(1->2)]-beta-D-glucopyranoside (in 100 mM sodium phosphate buffer, pH 7.4, at 37°C); Bos taurus [Tandogan 2011]
- 0.5 mM for N-ethylmaleimide (in 50 mM potassium phosphate buffer pH 7.0, at 37°C); Setaria cervi [Yadav 2013]
- 0.509 mM for Hg2+ (pH 8.0, 25°C); Oncorhynchus mykiss [Tekman 2008]
- 0.534 mM for Ni2+ (at 30°C and pH 7.5); Phaeodactylum tricornutum [Arias 2010]
- 0.59 mM for sulfanylacetamide (at 25°C, pH 8.0); Homo sapiens [Senturk 2008]
- 0.71 mM for N-Acetylimidazole (in 50 mM potassium phosphate buffer pH 7.0, at 37°C); Setaria cervi [Yadav 2013]
- 0.797 mM for Fe3+ (pH 8.0, 25°C); Oncorhynchus mykiss [Tekman 2008]
- 0.8 mM for Ni2+ (pH 7.4, 37°C); Bos taurus [Tandogan 2010b]
- 0.8 mM for Ni2+ (pH and temperature not specified in the publication); Bos taurus [Tandogan 2010c]
- 0.804 mM for Al3+ (pH 8.0, 25°C); Oncorhynchus mykiss [Tekman 2008]
- 0.871 mM for acylfulvene (at 25°C, pH not specified in the publication); Saccharomyces cerevisiae [Liu 2009]
- 0.92 mM for Zn2+ (pH 7.8, 37°C); Haemonchus contortus [Plancarte 2017]
- 0.99 mM for phenyramidol (in 40 mM Tris-HCl buffer, pH 8.0, at 25°C); Homo sapiens [Karaman 2012]
- 1 mM for Zn2+ (pH 7.4, 37°C); Bos taurus [Tandogan 2010b]
- 1 mM for Zn2+ (pH and temperature not specified in the publication); Bos taurus [Tandogan 2010c]
- 138 mM for gadopentetic acid (in 40 mM Tris-HCl buffer, pH 8.0, at 25°C); Homo sapiens [Karaman 2012]
- 15.43 mM for cefuroxime (at 25°C, pH 8.0); Homo sapiens [Senturk 2008]
- 19.63 mM for ornidazole (at 25°C, pH 8.0); Homo sapiens [Senturk 2008]
- 2.36 mM for chloramphenicol (at 25°C, pH 8.0); Homo sapiens [Senturk 2008]
- 2.476 mM for ceftazidime (at 25°C, pH 8.0); Homo sapiens [Senturk 2008]
- 2.88 mM for ceftriaxone (at 25°C, pH 8.0); Homo sapiens [Senturk 2008]
- 23.9 mM for dopamine (25°C, pH not specified in the publication); Rattus norvegicus [Adem 2016]
- 4.44 mM for Mn2+ (enzyme from unfrozen state, pH 7.2, 25°C); Lithobates sylvaticus [Dawson 2017]
- 4.83 mM for Vancomycin (at 25°C, pH 8.0); Homo sapiens [Senturk 2008]
- 450 mM for Na2SO4 (IC50: 0.45 M); Trachemys scripta [Willmore 2007]
- 5.12 mM for Ca2+ (enzyme from unfrozen state, pH 7.2, 25°C); Lithobates sylvaticus [Dawson 2017]
- 510 mM for KCl (IC50: 0.51 M); Trachemys scripta [Willmore 2007]
- 550 mM for NaCl (IC50: 0.55 M); Trachemys scripta [Willmore 2007]
- 6.278 mM for Ketoprofen (in 100 mM Tris-HCl buffer, pH 8.0, at 25°C); Homo sapiens [Senturk 2009]
- 620 mM for NH4Cl (IC50: 0.62 M); Trachemys scripta [Willmore 2007]
- 7.265 mM for diclofenac sodium (in 100 mM Tris-HCl buffer, pH 8.0, at 25°C); Homo sapiens [Senturk 2009]
- 770 mM for Sodium acetate (IC50: 0.77 M); Trachemys scripta [Willmore 2007]

References:
[Schirmer 1989] Schirmer, R.H.; Krauth-Siegel, R.L.; Schulz, G.E. Glutathione reductase (1989), Coenzymes and cofactors, Glutathione, Chem. Biochem. Med. Aspects Pt. A (Dolphin D, Poulson R, Avromonic O, eds. ) John Wiley & Sons, New York, 3, 553-596.
[Moroff 1978] Moroff, G.; Kosow, D.P. Characterization of human platelet glutathione reductase (1978), Biochim. Biophys. Acta, 527, 327-336.
[Worthington 1976] Worthington, D.J.; Rosemeyer, M.A. Glutathione reductase from human erythrocytes. Catalytic properties and aggregation (1976), Eur. J. Biochem., 67, 231-238.
[Nakashima 1976] Nakashima, K.; Miwa, S.; Yamauchi, K. Human erythrocyte glutathione reductase. I. Purification and properties (1976), Biochim. Biophys. Acta, 445, 309-323.
[Erat 2005b] Erat, M.; Sakiroglu, H.; Ciftci, M. Effects of some antibiotics on glutathione reductase activities from human erythrocytes in vitro and from rat erythrocytes in vivo (2005), J. Enzyme Inhib. Med. Chem., 20, 69-74.
[Sarma 2003] Sarma, G.N.; Savvides, S.N.; Becker, K.; Schirmer, M.; Schirmer, R.H.; Karplus, P.A. Glutathione reductase of the malarial parasite Plasmodium falciparum: crystal structure and inhibitor development (2003), J. Mol. Biol., 328, 893-907.
[Bauer 2006] Bauer, H.; Fritz-Wolf, K.; Winzer, A.; Kuehner, S.; Little, S.; Yardley, V.; Vezin, H.; Palfey, B.; Schirmer, R.H.; Davioud-Charvet, E. A fluoro analogue of the menadione derivative 6-[2-(3-methyl)-1,4-naphthoquinolyl]hexanoic acid is a suicide substrate of glutathione reductase. Crystal structure of the alkylated human enzyme (2006), J. Am. Chem. Soc., 128, 10784-10794.
[Willmore 2007] Willmore, W.G.; Storey, K.B. Purification and properties of glutathione reductase from liver of the anoxia-tolerant turtle, Trachemys scripta elegans (2007), Mol. Cell. Biochem., 297, 139-149.
[Hu 2007] Hu, Y.; Urig, S.; Koncarevic, S.; Wu, X.; Fischer, M.; Rahlfs, S.; Mersch-Sundermann, V.; Becker, K. Glutathione- and thioredoxin-related enzymes are modulated by sulfur-containing chemopreventive agents (2007), Biol. Chem., 388, 1069-1081.
[Tekman 2008] Tekman, B.; Ozdemir, H.; Senturk, M.; Ciftci, M. Purification and characterization of glutathione reductase from rainbow trout (Oncorhynchus mykiss) liver and inhibition effects of metal ions on enzyme activity (2008), Comp. Biochem. Physiol. C, 148, 117-121.
[Bulbul 2008] Bulbul, M.; Erat, M. Investigation of the effects of some sulfonamide derivatives on the activities of glucose-6-phosphate dehydrogenase, 6-phospho gluconate dehydrogenase and glutathione reductase from human erythrocytes (2008), J. Enzyme Inhib. Med. Chem., 23, 418-423.
[Ulusu 2007] Ulusu, N.N.; Tandogan, B. Purification and kinetic properties of glutathione reductase from bovine liver (2007), Mol. Cell. Biochem., 303, 45-51.
[Morin 2008] Morin, C.; Besset, T.; Moutet, J.C.; Fayolle, M.; Brueckner, M.; Limosin, D.; Becker, K.; Davioud-Charvet, E. The aza-analogues of 1,4-naphthoquinones are potent substrates and inhibitors of plasmodial thioredoxin and glutathione reductases and of human erythrocyte glutathione reductase (2008), Org. Biomol. Chem., 6, 2731-2742.
[Arning 2008] Arning, J.; Dringen, R.; Schmidt, M.; Thiessen, A.; Stolte, S.; Matzke, M.; Bottin-Weber, U.; Caesar-Geertz, B.; Jastorff, B.; Ranke, J. Structure-activity relationships for the impact of selected isothiazol-3-one biocides on glutathione metabolism and glutathione reductase of the human liver cell line Hep G2 (2008), Toxicology, 246, 203-212.
[Sentuerk 2008] Sentuerk, M.; Guelcin, I.; Ciftci, M.; Kuefrevioglu, O.I. Dantrolene inhibits human erythrocyte glutathione reductase (2008), Biol. Pharm. Bull., 31, 2036-2039.
[Sentuerk 2009] Sentuerk, M.; Talaz, O.; Ekinci, D.; Cavdar, H.; Kuefrevio?lu, O.I. In vitro inhibition of human erythrocyte glutathione reductase by some new organic nitrates (2009), Bioorg. Med. Chem. Lett., 19, 3661-3663.
[Senturk 2008] Senturk, M.; Kufrevioglu, O.I.; Ciftci, M. Effects of some antibiotics on human erythrocyte glutathione reductase: an in vitro study (2008), J. Enzyme Inhib. Med. Chem., 23, 144-148.
[Senturk 2009] Senturk, M.; Irfan Kufrevioglu, O.; Ciftci, M. Effects of some analgesic anaesthetic drugs on human erythrocyte glutathione reductase: an in vitro study (2009), J. Enzyme Inhib. Med. Chem., 24, 420-424.
[Franco 2008] Franco, J.L.; Posser, T.; Mattos, J.J.; Sanchez-Chardi, A.; Trevisan, R.; Oliveira, C.S.; Carvalho, P.S.; Leal, R.B.; Marques, M.R.; Bainy, A.C.; Dafre, A.L. Biochemical alterations in juvenile carp (Cyprinus carpio) exposed to zinc: glutathione reductase as a target (2008), Mar. Environ. Res., 66, 88-89.
[Arias 2010] Arias, D.G.; Marquez, V.E.; Beccaria, A.J.; Guerrero, S.A.; Iglesias, A.A. Purification and characterization of a glutathione reductase from Phaeodactylum tricornutum (2010), Protist, 161, 91-101.
[Grellier 2010] Grellier, P.; Maroziene, A.; Nivinskas, H.; Sarlauskas, J.; Aliverti, A.; Cenas, N. Antiplasmodial activity of quinones: roles of aziridinyl substituents and the inhibition of Plasmodium falciparum glutathione reductase (2010), Arch. Biochem. Biophys., 494, 32-39.
[Tandogan 2010b] Tandogan, B.; Ulusu, N.N. Inhibition of purified bovine liver glutathione reductase with some metal ions (2010), J. Enzyme Inhib. Med. Chem., 25, 68-73.
[Liu 2009] Liu, X.; Sturla, S.J. Profiling patterns of glutathione reductase inhibition by the natural product illudin S and its acylfulvene analogues (2009), Mol. Biosyst., 5, 1013-1024.
[Tandogan 2011] Tandogan, B.; Guevenc, A.; Calis, I.; Ulusu, N.N. In vitro effects of compounds isolated from Sideritis brevibracteata on bovine kidney cortex glutathione reductase (2011), Acta Biochim. Pol., 58, 471-475.
[Karaman 2012] Karaman, M.; Akkemik, E.; Budak, H.; Ciftci, M. In vitro effects of some drugs on human erythrocyte glutathione reductase (2012), J. Enzyme Inhib. Med. Chem., 27, 18-23.
[Kedrowski 2014] Kedrowski, B.L.; Gutow, J.H.; Stock, G.; Smith, M.; Jordan, C.; Masterson, D.S. Glutathione reductase activity with an oxidized methylated glutathione analog (2014), J. Enzyme Inhib. Med. Chem., 29, 491-494.
[Yadav 2013] Yadav, S.S.; Srikanth, E.; Singh, N.; Rathaur, S. Identification of GR and TrxR systems in Setaria cervi: Purification and characterization of glutathione reductase (2013), Parasitol. Int., 62, 193-198.
[Tandogan 2010c] Tandogan, B.; Ulusu, N.N. Comparative in vitro effects of some metal ions on bovine kidney cortex glutathione reductase (2010), Prep. Biochem. Biotechnol., 40, 405-411.
[Murakami 2014] Murakami, K.; Tsubouchi, R.; Fukayama, M.; Yoshino, M. Copper-dependent inhibition and oxidative inactivation with affinity cleavage of yeast glutathione reductase (2014), Biometals, 27, 551-558 .
[Parrilha 2014] Parrilha, G.L.; Ferraz, K.S.; Lessa, J.A.; de Oliveira, K.N.; Rodrigues, B.L.; Ramos, J.P.; Souza-Fagundes, E.M.; Ott, I.; Beraldo, H. Metal complexes with 2-acetylpyridine-N(4)-orthochlorophenylthiosemicarbazone cytotoxicity and effect on the enzymatic activity of thioredoxin reductase and glutathione reductase (2014), Eur. J. Med. Chem., 84, 537-544 .
[Plancarte 2017] Plancarte, A.; Nava, G.; Munguia, J.A. A new thioredoxin reductase with additional glutathione reductase activity in Haemonchus contortus (2017), Exp. Parasitol., 177, 82-92 .
[Adem 2016] Adem, S.; Ciftci, M. Purification and Characterization of glucose 6-phosphate dehydrogenase, 6-phosphogluconate dehydrogenase, and glutathione reductase from rat heart and inhibition effects of furosemide, digoxin, and dopamine on the enzymes aActivities (2016), J. Biochem. Mol. Toxicol., 30, 295-301 .
[Dawson 2017] Dawson, N.J.; Storey, K.B. Passive regeneration of glutathione Glutathione reductase regulation from the freeze-tolerant North American wood frog, Rana sylvatica (2017), J. Exp. Biol., 220, 3162-3171 .
[Rodionova 2017] Rodionova, M.V.; Zharmukhamedov, S.K.; Karacan, M.S.; Venedik, K.B.; Shitov, A.V.; Tunc, T.; Mama?, S.; Kreslavski, V.D.; Karacan, N.; Klimov, V.V.; Allakhverdiev, S.I. Evaluation of new Cu(II) complexes as a novel class of inhibitors against plant carbonic anhydrase, glutathione reductase, and photosynthetic activity in photosystem II (2017), Photosynth. Res., 133, 139-153 .
[Venancio-Brochi 2021] Venancio-Brochi, J.C.; Pereira, L.M.; Calil, F.A.; Teixeira, O.; Baroni, L.; Abreu-Filho, P.G.; Braga, G.U.L.; Nonato, M.C.; Yatsuda, A.P. Glutathione reductase A cytoplasmic antioxidant enzyme and a potential target for phenothiazinium dyes in Neospora caninum (2021), Int. J. Biol. Macromol., 187, 964-975 .
[Dalmizrak 2018] Dalmizrak, O.; Terali, K.; Abdullah, R.K.; Ozer, N. Mechanistic and structural insights into the in vitro inhibitory action of hypericin on glutathione reductase purified from bakers yeast (2018), J. Biochem. Mol. Toxicol., 32, e22051 .